A compound

[Properties]
* Formula: C22H28O8
* Exact mass: 420.1784
* Mol weight: 420.45

[Classification]
* Phytochemical compounds > Terpenoids > Sesquiterpenoids (C15) > Germacrenes

This compound is Eupaformosanin.
KEGG compound C09432

[Cross-references]
* CAS: 64439-43-6
* PubChem: 11623
* KNApSAcK: C00003270
* NIKKAJI: J18.164A
